Organism: Mycobacterium tuberculosis (strain CDC 1551 / Oshkosh)

Member: Glycogen synthase, gene MT3116, UniProt P9WMY8, EC 2.4.1.11
  [(1->4)-alpha-D-glucosyl](n) + UDP-alpha-D-glucose = [(1->4)-alpha-D-glucosyl](n+1) + UDP + H(+) [RHEA:18549]
  Function: Glucosyltransferase that uses UDP-glucose as the sugar donor to elongate alpha-(1->4)-glucans. Is involved in the biosynthesis of both 6-O-methylglucosyl lipopolysaccharides (MGLP) and glycogen. May also use ADP-glucose as substrate (By similarity).
Member: 1,4-alpha-glucan branching enzyme GlgB, gene glgB (MT1368), UniProt P9WN44, EC 2.4.1.18
  Transfers a segment of a (1->4)-alpha-D-glucan chain to a primary hydroxy group in a similar glucan chain.
Member: Glucose-1-phosphate adenylyltransferase, gene glgC (MT1251), UniProt P9WN42, EC 2.7.7.27
  alpha-D-glucose 1-phosphate + ATP + H(+) = ADP-alpha-D-glucose + diphosphate [RHEA:12120]
  Function: Involved in the biosynthesis of ADP-glucose, a building block, required in the biosynthesis of maltose-1-phosphate (M1P) and in the elongation reactions to produce linear alpha-1,4-glucans. Catalyzes the reaction between ATP and alpha-D-glucose 1-phosphate (G1P) to produce pyrophosphate and ADP-Glc.
  Evidence for the pathway: by sequence model
Member: Alpha-1,4-glucan:maltose-1-phosphate maltosyltransferase, gene glgE (MT1369), UniProt P9WQ16, EC 2.4.99.16
  alpha-maltose 1-phosphate + [(1->4)-alpha-D-glucosyl](n) = [(1->4)-alpha-D-glucosyl](n+2) + phosphate [RHEA:42692]
Member: Alpha-maltose-1-phosphate synthase, gene glgM (MT1250), UniProt P9WMZ0, EC 2.4.1.342
  ADP-alpha-D-glucose + alpha-D-glucose 1-phosphate = alpha-maltose 1-phosphate + ADP + H(+) [RHEA:50692]
  Function: Involved in the biosynthesis of the maltose-1-phosphate (M1P) building block required for alpha-glucan production by the key enzyme GlgE. Catalyzes the formation of an alpha-1,4 linkage between glucose from ADP-glucose and glucose 1-phosphate (G1P) to yield maltose-1-phosphate (M1P).
  Evidence for the pathway: by similarity
Member: Maltokinase, gene mak (MT0135), UniProt Q7DAF6, EC 2.7.1.175
  D-maltose + ATP = alpha-maltose 1-phosphate + ADP + H(+) [RHEA:31915]
Member: Trehalose synthase/amylase TreS, gene treS (MT0134), UniProt P9WQ18, EC 3.2.1.1, 5.4.99.16
  D-maltose = alpha,alpha-trehalose [RHEA:15145]
  Endohydrolysis of (1->4)-alpha-D-glucosidic linkages in polysaccharides containing three or more (1->4)-alpha-linked D-glucose units.
  Evidence for the pathway: by similarity

Pathway: glycogen biosynthesis (glycan biosynthesis) in Mycobacterium tuberculosis (strain CDC 1551 / Oshkosh).
